MNXR110512: R06760

Reaction: beta-Hydroxy-L-tyrosyl-[pcp] (MNXM5641) = 3-Dimethylallyl-beta-hydroxy-L-tyrosyl-[pcp] (MNXM6793)
Not balanced or not checked.

The same reaction in each source database:
- KEGG R06760: beta-Hydroxy-L-tyrosyl-[pcp] <=> 3-Dimethylallyl-beta-hydroxy-L-tyrosyl-[pcp]
- ModelSEED rxn07161 (R06760): beta-Hydroxy-L-tyrosyl-[pcp] = 3-Dimethylallyl-beta-hydroxy-L-tyrosyl-[pcp]
